ModelSEED biochemistry: compounds

phosphatidate-34:4 (cpd43825): synonyms PA-34:4; PA34:4; phosphatidic acid-34:4; MetaCyc Phosphatidates-34-4
phosphatidate-34:1 (cpd43826): synonyms PA-34:1; PA34:1; phosphatidic acid-34:1; MetaCyc Phosphatidates-34-1
a phosphinate (cpd43827): formula HO2PR, charge -1; SMILES *[PH](=O)[O-]; MetaCyc Phosphinates
phosphatidate-36:4 (cpd43828): synonyms PA-36:4; PA36:4; phosphatidic acid-36:4; MetaCyc Phosphatidates-36-4
a phosphorus oxoacid and derivatives (cpd43829): MetaCyc Phosphorus-oxoacids-And-Derivatives
a phosphine (cpd43831): MetaCyc Phosphines
an sn-3'-[O-beta-D-glucopyranosyl]-phosphatidylglycerol (cpd43832): formula C14H22O15PR2, charge -1; SMILES *C(=O)OC[C@H](COP(=O)([O-])OC[C@@H](O)CO[C@@H]1O[C@H](CO)[C@@H](O)[C@H](O)[C@H]1O)OC(*)=O; MetaCyc 3-Glc-Phosphatidylglycerol
a prenylglycerol phosphate (cpd43833): MetaCyc Prenylglycerol-phosphates
a polyphenol (cpd43834): MetaCyc Polyphenols
a 2-alkyl-dinitrophenol derivative (cpd43835): formula C7H4N2O5R, charge -1; SMILES *Cc1cc([N+](=O)[O-])cc([N+](=O)[O-])c1[O-]; MetaCyc 2-Alkyl-Dinitrophenol-Derivatives
a 1-acyl 2-stearoyl-[glycerolipid] (cpd43836): formula C22H40O5R2, charge 0; SMILES *OC[C@@H](COC(*)=O)OC(=O)CCCCCCCCCCCCCCCCC; MetaCyc 1-acyl-2-stearoyl-glycerolipids; reaction: O2 + 2 H+ + 2 Reduced-ferredoxins + a 1-acyl 2-stearoyl-[glycerolipid] <=> 2 H2O + 2 Oxidized-ferredoxins + a 1-acyl-2-oleoyl-[glycerolipid] (rxn57531)
a 1-acyl-2-oleoyl-[glycerolipid] (cpd43837): formula C22H38O5R2, charge 0; SMILES *OC[C@@H](COC(*)=O)OC(=O)CCCCCCC/C=C\CCCCCCCC; MetaCyc 1-acyl-2-oleoyl-glycerolipids; reaction: O2 + 2 H+ + 2 Reduced-ferredoxins + a 1-acyl 2-stearoyl-[glycerolipid] <=> 2 H2O + 2 Oxidized-ferredoxins + a 1-acyl-2-oleoyl-[glycerolipid] (rxn57531)
an acylglycerone phosphate (cpd43838): MetaCyc Acylglycerone-phosphate
a cyclic ether (cpd43839): synonyms an epoxy compound; MetaCyc Cyclic-Ethers
a phospholipid containing an ether-linked hydrocarbon (cpd43840): MetaCyc Ether-linked-phospholipids
a glycerol ether (cpd43841): MetaCyc Glycerol-Ethers
a polyether (cpd43842): MetaCyc Polyethers
an ambiguine (cpd43843): MetaCyc Ambiguines
a fischerindole (cpd43844): MetaCyc Fischerindoles
a hapalindole (cpd43846): MetaCyc Hapalindoles
an endocannabinoid (cpd43847): MetaCyc Endocannabinoids
a phthiotriol B (cpd43848): formula C26H53O3R, charge 0; SMILES *CCCCCCCCCCCCCCC[C@@H](O)C[C@H](O)CCCC[C@H](C)[C@@H](C)O; MetaCyc Phthiotriols-B
a bitter acid (cpd43849): synonyms a prenylated acylphloroglucinol; MetaCyc BITTER-ACIDS
a phthiotriol A (cpd43850): formula C27H55O3R, charge 0; SMILES *CCCCCCCCCCCCCCC[C@@H](O)C[C@H](O)CCCC[C@H](C)[C@H](O)CC; MetaCyc Phthiotriols-A
a welwitindolinone (cpd43851): MetaCyc Welwitindolinones
a soyasaponin (cpd43852): MetaCyc Soyasaponins
an N-methoxy-N-methyl-N'-phenylurea compound (cpd43853): formula C9H10N2O2R2, charge 0; SMILES *c1ccc(NC(=O)N(C)OC)cc1*; synonyms a 1-methoxy-1-methyl-3-phenylurea compound; MetaCyc CPD-23263; reaction: H2O + an N-methoxy-N-methyl-N'-phenylurea compound <=> CO2 + N,O-dimethylhydroxylamine + 3,4-disubstituted-aniline (rxn58954)
a terpenol (cpd43854): MetaCyc Terpenols
a diterpenoid derivative (cpd43855): MetaCyc Diterpene-Derivatives
a terpenophenolic (cpd43856): MetaCyc Terpenophenolics
a monoterpenoid derivative (cpd43857): MetaCyc Monoterpene-Derivatives
a sterol 27-beta-D-glucoside (cpd43858): formula C32H50O8, charge 0, mass 562.742; SMILES CC1=C(CO[C@@H]2O[C@H](CO)[C@@H](O)[C@H](O)[C@H]2O)C(=O)OC(C(C)C2CCC3C2CCC2C4CCCCC4CCC23)C1; InChIKey NOAUMPXPHDYVDR-CUOCVKFKSA-N; MetaCyc Sterol-27-Glucosides; reaction: UDP-glucose + a 27-hydroxy steroid <=> UDP + H+ + a sterol 27-beta-D-glucoside (rxn58579)
a sesquiterpenoid derivative (cpd43859): MetaCyc Sesquiterpenoid-Derivatives
a galactinol-type-disaccharide-sugar-alcohol (cpd43860): MetaCyc GALACTINOL-TYPE-DISACCHARIDE-ALCOHOLS
a methylated inositol (cpd43861): MetaCyc Methyl-Inositols
an epsilon-lactone (cpd43862): formula C6H5O2R5, charge 0; SMILES *C1OC(=O)C(*)C(*)C(*)C1*; MetaCyc Epsilon-lactones
a cyclodepsipeptide (cpd43863): MetaCyc Cyclodepsipeptides
a delta-lactone (cpd43864): formula C5H4O2R4, charge 0; SMILES *C1OC(=O)C(*)C(*)C1*; MetaCyc Delta-lactones
a beta-lactone (cpd43865): formula C3H2O2R2, charge 0; SMILES *C1OC(=O)C1*; MetaCyc Beta-lactones
a modified inositol (cpd43866): MetaCyc Modified-Inositols
an imidazole (cpd43867): MetaCyc Imidazoles
an indolocarbazole alkaloid (cpd43869): MetaCyc Indolocarbazoles
a phenylurea herbicide (cpd43870): MetaCyc Phenylurea-Herbicides
a jasmonoyl-L-alanine (cpd43871): formula C15H22NO4, charge -1, mass 280.343; SMILES CC/C=C\CC1C(=O)CCC1CC(=O)N[C@@H](C)C(=O)[O-]; InChIKey GQOBLZKNJFFBSM-TUUNCMNISA-M; synonyms a JA-Ala; a jasmonate-alanine; a jasmonic acid-alanine; a jasmonic acid-alanine conjugate; a jasmonyl-alanine; MetaCyc Jasmonoyl-Alanines; reaction: ATP + L-Alanine + Jasmonic-Acids <=> PPi + AMP + H+ + a jasmonoyl-L-alanine (rxn57200)
a bacteriochlorin (cpd43872): formula C20H19N4, charge 1, mass 314.389; SMILES C1=Cc2cc3ccc(cc4nc(cc5[nH]c(cc1[nH+]2)CC5)CC4)[nH]3; InChIKey FWBFDXIBOYYUPH-DBLYXWCISA-O; MetaCyc Bacteriochlorins
a pheophytin (cpd43873): MetaCyc Pheophytins
an adenine-type cytokinin (cpd43874): MetaCyc Adenine-Cytokinins
a phenylurea-type cytokinin (cpd43875): MetaCyc Phenylurea-Cytokinins
a methylated galactoside (cpd43876): MetaCyc Methylated-Galactosides
a galactosyl inositol (cpd43877): MetaCyc Galactosyl-Inositols
4-O-methyl-D-glucuronate (cpd43878): formula C7H11O7, charge -1, mass 207.16; SMILES CO[C@H]1[C@H](O)[C@@H](O)C(O)O[C@@H]1C(=O)[O-]; InChIKey WGLLPAPKWFDHHV-XZKARQSESA-M; synonyms 4-O-methyl-D-glucuronic acid; MetaCyc 4-O-Methyl-D-Glucuronate
a hexonic acid (cpd43879): MetaCyc Hexonic-Acids
a Coalpha-[alpha-(5-methoxybenzimidazolyl)]-cobamide (cpd43880): formula C61H86CoN13O15PR, charge 0; SMILES [*][Co-3]1234[N]5C6=C(C)C7=[N+]1C(=CC1=[N+]2C(=C(C)C2=[N+]3[C@@](C)([C@H]5[C@H](CC(N)=O)[C@@]6(C)CCC(=O)NC[C@@H](C)OP(=O)([O-])O[C@H]3[C@@H](O)[C@H](O[C@@H]3CO)n3c[n+]4c4cc(OC)ccc43)[C@@](C)(CC(N)=O)[C@@H]2CCC(N)=O)[C@@](C)(CC(N)=O)[C@@H]1CCC(N)=O)C(C)(C)[C@@H]7CCC(N)=O; MetaCyc Co-a-5-methoxy-benzimidazole-cobamides
a uronate (cpd43881): synonyms a uronic acid; MetaCyc Uronates
a phenylalkanoate (cpd43882): formula C8H8O2R, charge 0; SMILES O=C(O)*Cc1ccccc1; MetaCyc Phenylalkanoates; reaction: ATP + CoA + a phenylalkanoate <=> PPi + AMP + H+ + a phenylalkanoyl-CoA (rxn59596)
a Coalpha-[alpha-(2-methyladen-7-yl)]-cobamide (cpd43883): formula C59H88CoN16O14PR, charge 1; SMILES [*][Co-3]1234[N+]5=CN(C6C(=N)NC(C)=NC65)[C@H]5O[C@H](CO)[C@@H](OP(=O)([O-])O[C@@H](C)CNC(=O)CC[C@]6(C)C7=C(C)C8=[N+]1C(=CC1=[N+]2C(=C(C)C2=[N+]3[C@@](C)([C@@H]([C@@H]6CC(N)=O)[NH+]74)[C@@](C)(CC(N)=O)[C@@H]2CCC(N)=O)[C@@](C)(CC(N)=O)[C@@H]1CCC(N)=O)C(C)(C)[C@@H]8CCC(N)=O)[C@H]5O; MetaCyc Co-a-2-methyladenyl-cobamide
a Coalpha-[alpha-(aden-7-yl)]-176-norcobamide (cpd43884): formula C57H81CoN16O14PR, charge 0; SMILES [*][Co-3]1234[N]5C6=C(C)C7=[N+]1C(=CC1=[N+]2C(=C(C)C2=[N+]3[C@@](C)([C@H]5[C@H](CC(N)=O)[C@]6(C)CCC(=O)NCCOP(=O)([O-])O[C@H]3[C@@H](O)[C@H](O[C@@H]3CO)n3c[n+]4c4ncnc(N)c43)[C@@](C)(CC(N)=O)[C@@H]2CCC(N)=O)[C@@](C)(CC(N)=O)[C@@H]1CCC(N)=O)C(C)(C)[C@@H]7CCC(N)=O; MetaCyc Nor-Co-a-adenyl-cobamides
D/L glycerate (cpd43885): formula C3H5O4, charge -1; SMILES O=C([O-])C(O)CO; InChIKey RBNPOMFGQQGHHO-UHFFFAOYSA-M; synonyms D/L glyceric acid; MetaCyc Glycerates
a cobamide phosphate (cpd43886): MetaCyc Cobamide-phosphate
a Coalpha-[alpha-(guan-7-yl)]-cobamide (cpd43887): formula C58H83CoN16O15PR, charge 0; SMILES [*][Co-3]1234[N]5C6=C(C)C7=[N+]1C(=CC1=[N+]2C(=C(C)C2=[N+]3[C@@](C)([C@H]5[C@H](CC(N)=O)[C@]6(C)CCC(=O)NC[C@H](C)OP(=O)([O-])O[C@H]3[C@@H](O)[C@H](O[C@@H]3CO)n3c[n+]4c4nc(N)[nH]c(=O)c43)[C@@](C)(CC(N)=O)[C@@H]2CCC(N)=O)[C@@](C)(CC(N)=O)[C@@H]1CCC(N)=O)C(C)(C)[C@@H]7CCC(N)=O; MetaCyc Co-a-guanyl-cobamide
a Coalpha-[alpha-(5-methylbenzimidazolyl)]-cobamide (cpd43888): formula C61H86CoN13O14PR, charge 0; SMILES [*][Co-3]1234[N]5C6=C(C)C7=[N+]1C(=CC1=[N+]2C(=C(C)C2=[N+]3[C@@](C)([C@H]5[C@H](CC(N)=O)[C@@]6(C)CCC(=O)NC[C@@H](C)OP(=O)([O-])O[C@H]3[C@@H](O)[C@H](O[C@@H]3CO)n3c[n+]4c4cc(C)ccc43)[C@@](C)(CC(N)=O)[C@@H]2CCC(N)=O)[C@@](C)(CC(N)=O)[C@@H]1CCC(N)=O)C(C)(C)[C@@H]7CCC(N)=O; MetaCyc Co-a-5-methylbenzimidazolyl-cobamides
a Coalpha-[alpha-(5-methoxy-6-methylbenzimidazolyl)]-cobamide (cpd43889): formula C62H88CoN13O15PR, charge 0; SMILES [*][Co-3]1234[N]5C6=C(C)C7=[N+]1C(=CC1=[N+]2C(=C(C)C2=[N+]3[C@@](C)([C@H]5[C@H](CC(N)=O)[C@@]6(C)CCC(=O)NC[C@@H](C)OP(=O)([O-])O[C@H]3[C@@H](O)[C@H](O[C@@H]3CO)n3c[n+]4c4cc(OC)c(C)cc43)[C@@](C)(CC(N)=O)[C@@H]2CCC(N)=O)[C@@](C)(CC(N)=O)[C@@H]1CCC(N)=O)C(C)(C)[C@@H]7CCC(N)=O; MetaCyc Co-a-5-OCH3-6-CH3-BZD-cobamides
a phenyl-cobamide (cpd43890): formula C59H86CoN11O15PR, charge 0; SMILES [*][CoH-2]12[N+]3=C4C(C)=C5[NH+]1[C@H]([C@H](CC(N)=O)[C@@]5(C)CCC(=O)NC[C@@H](C)OP(=O)([O-])O[C@H]1[C@@H](O)[C@@H](Oc5ccccc5)O[C@@H]1CO)[C@]1(C)[N+]2=C(/C(C)=C2N=C(/C=C\3C(C)(C)[C@@H]4CCC(N)=O)[C@@H](CCC(N)=O)[C@]\2(C)CC(N)=O)[C@@H](CCC(N)=O)[C@]1(C)CC(N)=O; MetaCyc Phenyl-cobamides
a 4-methylphenyl-cobamide (cpd43891): formula C60H87CoN11O15PR, charge 1; SMILES [*][Co-2]123[N+]4=C5C(C)=C6[NH+]1[C@H]([C@H](CC(N)=O)[C@@]6(C)CCC(=O)NC[C@@H](C)OP(=O)([O-])O[C@H]1[C@@H](O)[C@@H](Oc6ccc(C)cc6)O[C@@H]1CO)[C@]1(C)[N+]2=C(C(C)=C2[N+]3=C(C=C4C(C)(C)[C@@H]5CCC(N)=O)[C@@H](CCC(N)=O)[C@]2(C)CC(N)=O)[C@@H](CCC(N)=O)[C@]1(C)CC(N)=O; synonyms a p-cresoyl-cobamide; MetaCyc 4-Mehtylphenyl-cobamides
a Coalpha-[alpha-(hypoxanthinyl)]-cobamide (cpd43892): formula C58H81CoN15O15PR, charge -1; SMILES [*][Co-3]1234[N]5C6=C(C)C7=[N+]1C(=CC1=[N+]2C(=C(C)C2=[N+]3[C@@](C)([C@H]5[C@H](CC(N)=O)[C@]6(C)CCC(=O)NC[C@H](C)OP(=O)([O-])O[C@H]3[C@@H](O)[C@H](O[C@@H]3CO)n3c[n+]4c4[n-]cnc(=O)c43)[C@@](C)(CC(N)=O)[C@@H]2CCC(N)=O)[C@@](C)(CC(N)=O)[C@@H]1CCC(N)=O)C(C)(C)[C@@H]7CCC(N)=O; MetaCyc Co-a-hypoxanthinyl-cobamides
a Coalpha-[alpha-(aden-7-yl)]-cobamide (cpd43893): formula C58H83CoN16O14PR, charge 0; SMILES [*][Co-3]1234[N]5C6=C(C)C7=[N+]1C(=CC1=[N+]2C(=C(C)C2=[N+]3[C@@](C)([C@H]5[C@H](CC(N)=O)[C@]6(C)CCC(=O)NC[C@H](C)OP(=O)([O-])O[C@H]3[C@@H](O)[C@H](O[C@@H]3CO)n3c[n+]4c4ncnc(N)c43)[C@@](C)(CC(N)=O)[C@@H]2CCC(N)=O)[C@@](C)(CC(N)=O)[C@@H]1CCC(N)=O)C(C)(C)[C@@H]7CCC(N)=O; synonyms a pseudocobalamin; MetaCyc Co-a-adenyl-cobamide
a Coalpha-[alpha-(5-hydroxybenzimidazolyl)]-cobamide (cpd43894): formula C60H84CoN13O15PR, charge 0; SMILES [*][Co-3]1234[N]5C6=C(C)C7=[N+]1C(=CC1=[N+]2C(=C(C)C2=[N+]3[C@@](C)([C@H]5[C@H](CC(N)=O)[C@@]6(C)CCC(=O)NC[C@@H](C)OP(=O)([O-])O[C@H]3[C@@H](O)[C@H](O[C@@H]3CO)n3c[n+]4c4cc(O)ccc43)[C@@](C)(CC(N)=O)[C@@H]2CCC(N)=O)[C@@](C)(CC(N)=O)[C@@H]1CCC(N)=O)C(C)(C)[C@@H]7CCC(N)=O; MetaCyc Co-a-5-hydroxybenzimidazolyl-cobamides
an adenosylcobamide (cpd43895): formula C63H92CoN16O18PR, charge 0; SMILES CC1=C2[NH+]3[C@@H]4[C@H](CC(N)=O)[C@@]2(C)CCC(=O)NC[C@@H](C)OP(=O)([O-])O[C@H]2[C@@H](O)[C@@H](O[*][Co-3]356([CH2][C@H]3O[C@@H](n7cnc8c(N)ncnc87)[C@H](O)[C@@H]3O)[N+]3=C1[C@@H](CCC(N)=O)C(C)(C)C3=CC1=[N+]5C(=C(C)C3=[N+]6[C@]4(C)[C@@](C)(CC(N)=O)[C@@H]3CCC(N)=O)[C@@](C)(CC(N)=O)[C@@H]1CCC(N)=O)O[C@@H]2CO; MetaCyc Adenosylcobamide; reaction: H2O + an adenosylcobamide <=> H+ + Adenosyl cobinamide phosphate + a cobamide lower ligand ribotide (rxn58564)
a methylcobamide (cpd43896): MetaCyc Methylcobamides
a Coalpha-(alpha-benzimidazolyl)-cobamide (cpd43897): formula C60H84CoN13O14PR, charge 0; SMILES [*][Co-3]1234[N]5C6=C(C)C7=[N+]1C(=CC1=[N+]2C(=C(C)C2=[N+]3[C@@](C)([C@H]5[C@H](CC(N)=O)[C@@]6(C)CCC(=O)NC[C@@H](C)OP(=O)([O-])O[C@H]3[C@@H](O)[C@H](O[C@@H]3CO)n3c[n+]4c4ccccc43)[C@@](C)(CC(N)=O)[C@@H]2CCC(N)=O)[C@@](C)(CC(N)=O)[C@@H]1CCC(N)=O)C(C)(C)[C@@H]7CCC(N)=O; MetaCyc Co-a-benzimidazolyl-cobamides